HOXA1 (Homo sapiens): relations recorded in Comparative Toxicogenomics Database
Gene-to-gene relations here were derived automatically, often by joining two papers through a shared chemical. They need not mean that one gene acts on the other.

HOXA1 has its expression controlled by BMP4 [PMID 34480604]; CXCL8; EGF [PMID 34480604]; FGF2 [PMID 34480604]; FGF9 [PMID 34480604]; INHBA [PMID 34480604]; NOG [PMID 27188386].
HOXA1 is affected by (-)-demecolcine [PMID 23649840]; 17beta-estradiol [PMID 20823114]; 5-azacytidine [PMID 20823114]; 5-fluorouracil [PMID 24737281]; CHIR 99021 [PMID 34480604]; Copper [PMID 20971185]; L-ascorbic acid 2-phosphate [PMID 34480604]; Resveratrol [PMID 20878097, 23557933]; S-(1,2-dichlorovinyl)-L-cysteine [PMID 35811015]; XAV939 [PMID 34480604]; aflatoxin B1 [PMID 27153756]; all-trans-retinoic acid [PMID 16038797, 16604517, 16788091, 16989981, 17185360, 17218384 and 6 more]; aristolochic acid A [PMID 33212167]; arotinoid acid [PMID 34480604]; benzo[a]pyrene [PMID 27901495]; bisphenol A [PMID 27685785, 30951980]; bucladesine [PMID 20823114]; cadmium dichloride [PMID 12160620]; carbamazepine [PMID 25979313]; cortisol [PMID 34480604]; dorsomorphin [PMID 27188386]; entinostat [PMID 27188386]; formaldehyde [PMID 23649840]; hydrogen peroxide [PMID 20044591]; lipopolysaccharide [PMID 35811015].
HOXA1 is affected by medroxyprogesterone acetate [PMID 20823114]; methylisothiazolinone [PMID 31629900]; nickel sulfate [PMID 22714537]; panobinostat [PMID 27188386]; paracetamol [PMID 26690555]; triclosan [PMID 30510588]; valproic acid [PMID 16989981, 17292431, 21427059, 23179753, 24383497, 25979313 and 5 more].